Organism: Homo sapiens

Complexes listed under this subunit:
[this subunit] x2 [PDB; PDB:8zcr]

Subunit: SERPINB9